3-amino-1,4-dimethyl-5H-pyrido(4,3-b)indole
Mus musculus, Comparative Toxicogenomics Database, MeSH C019132

3-amino-1,4-dimethyl-5H-pyrido(4,3-b)indole results in decreased activity of protein:
- Tph1 (PMID 1989631)
